ADP signalling through P2Y purinoceptor 1

Organism: Homo sapiens
Source: Reactome R-HSA-418592; GO: platelet activation (GO:0030168)

Parent pathway: Signal amplification

Co-activation of P2Y1 and P2Y12 is necessary for complete platelet activation. P2Y1 is coupled to Gq and helps trigger the release of calcium from internal stores, leading to weak and reversible platelet aggregation. P2Y12 is Gi coupled, inhibiting adenylate cyclase, leading to decreased cAMP, a consequent decrease in cAMP-dependent protein kinase activity which increases cytoplasmic [Ca2+], necessary for activation (Woulfe et al. 2001).
In activated platelets, P2Y12 signaling is required for the amplification of aggregation induced by all platelet agonists including collagen, thrombin, thromboxane, adrenaline and serotonin. P2Y12 activation causes potentiation of thromboxane generation, secretion leading to irreversible platelet aggregation and thrombus stabilization.
PMID: 11413156, 16466948, 9442040

Steps in order:

Reaction 1: P2RY1 binds ADP
P2RY1 binds ADP (Leon et al. 1996). It is one of two platelet ADP receptors, the other is P2RY12, that initiate platelet activation when stimulated in concert. P2RY1 signals through Gq, while P2Y12 signals through Gi. This results in mobilization of intracellular calcium ions via activation of phospholipase C, which leads to a change in platelet shape and probably to platelet aggregation (Schachter et al. 1997).
Inputs: P2RY1 [plasma membrane] + ADP [extracellular region]
Outputs: P2RY1:ADP [plasma membrane]
Where:
  P2RY1:ADP = complex of ADP, P2RY1
PMID: 8666290, 9364473
Leads to: step 2
Leads on, in another pathway, to: Liganded Gq-activating GPCRs bind inactive heterotrimeric Gq (in G alpha (q) signalling events)

Reaction 2: Activated P2Y purinoceptor 1 binds G-protein Gq
P2Y1 is coupled to the Gq family of G protein alpha subunits, causing increases in intracellular calcium concentration through stimulation of PLC.
Inputs: Heterotrimeric G-protein Gq/11 (inactive) + P2RY1:ADP
Outputs: ADP:P2RY1:G-protein Gq/11 (inactive)
Compartment: plasma membrane
Where:
  Heterotrimeric G-protein Gq/11 (inactive) = complex of G-protein alpha (q/11):GDP, G-protein beta-gamma complex
  G-protein alpha (q/11):GDP = complex of G-protein alpha (q/11/14/15), GDP
  G-protein alpha (q/11/14/15) = any of GNA11, GNA14, GNA15, GNAQ
  G-protein beta-gamma complex = complex of G-protein gamma subunit, GNB
  G-protein gamma subunit = any of GNG2, GNG3, GNG4, GNG5, GNG7, GNG8, GNGT2, GNG10, GNG11, GNG12, GNG13, GNGT1
  GNB = any of GNB1, GNB2, GNB3, GNB4, GNB5
  ADP:P2RY1:G-protein Gq/11 (inactive) = complex of Heterotrimeric G-protein Gq/11 (inactive), P2RY1:ADP
PMID: 8733591
Leads to: step 3

Reaction 3: Gq activation by P2Y purinoceptor 1
The G-protein alpha subunit exchanges GDP for GTP
Inputs: GTP [cytosol] + ADP:P2RY1:G-protein Gq/11 (inactive) [plasma membrane]
Outputs: GDP [cytosol] + ADP:P2RY1:G-protein Gq (active) [plasma membrane]
Enzyme or catalyst: ADP:P2RY1:G-protein Gq/11 (inactive) [plasma membrane], guanyl-nucleotide exchange factor activity (active unit: P2RY1)
Where:
  ADP:P2RY1:G-protein Gq (active) = complex of Heterotrimeric G-protein Gq (active), P2RY1:ADP
  Heterotrimeric G-protein Gq (active) = complex of G-protein alpha (q/11): GTP, G-protein beta-gamma complex
  G-protein alpha (q/11): GTP = complex of GTP, G-protein alpha (q/11/14/15)
PMID: 14742685
Leads to: step 4

Reaction 4: Dissociation of the P2Y purinoceptor 1:Gq complex
The classical view of G-protein signalling is that the G-protein alpha subunit dissociates from the beta:gamma dimer. Activated G alpha (s) and the beta:gamma dimer then participate in separate signaling cascades. Although G protein dissociation has been contested (e.g. Bassi et al. 1996), recent in vivo experiments have demonstrated that dissociation does occur, though possibly not to completion (Lambert 2008).
Inputs: ADP:P2RY1:G-protein Gq (active) [plasma membrane]
Outputs: G-protein alpha (q/11): GTP [plasma membrane] + ADP [extracellular region] + P2RY1 [plasma membrane] + G-protein beta-gamma complex [plasma membrane]
PMID: 8736705, 18577758
Leads to: step 5, step 7
Leads on, in another pathway, to: G alpha (q) auto-inactivates by hydrolysing GTP to GDP (in G alpha (q) signalling events); PAK1:ARHGEF6 complex binds G-protein beta-gamma complex (in G beta:gamma signalling through CDC42); G beta-gamma complex and PIP3 recruit BTK to membrane (in G beta:gamma signalling through BTK); G alpha (q) binds to Trio family RhoGEFs (in G alpha (q) signalling events); Gbeta:gamma activation of PLC beta (in G beta:gamma signalling through PLC beta); GRK2 sequesters activated Gq (in G alpha (q) signalling events); G alpha (q) inhibits PI3K alpha (in G alpha (q) signalling events); GRK5 sequesters activated Gq (in G alpha (q) signalling events); Gbeta:gamma recruits PI3K gamma (in G beta:gamma signalling through PI3Kgamma); PLC beta is activated by G alpha (q) (in G alpha (q) signalling events)

Reaction 5: P2Y purinoceptor 1 activates MAP kinase p38 alpha
ADP activates human platelets and induces endothelial cell migration. These effects are partly mediated by the P2Y1 purinocetor, inducing p38 MAP kinase activation via an uncharacterised factor. Possible mechanisms include flotillin-mediated stimulation of SRC family kinases in lipid rafts (Sugawara et al. 2007).
Inputs: MAPK14 + 2 ATP
Outputs: 2 ADP + p-T180,Y182-MAPK14
Compartment: cytosol
Enzyme or catalyst: G-protein alpha (q/11): GTP [plasma membrane], GTPase activity (EC 3.6.5.-)
Where:
  p-T180,Y182-MAPK14: with O-phospho-L-threonine at 180, O4'-phospho-L-tyrosine at 182
PMID: 10759852, 17307333, 18174464
Leads to: step 6

Reaction 6: Phosphorylation of cPLA2 by MAPK p38 alpha
MAPK p38 alpha activates cPLA2 by phosphorylation of two serine residues.
cPLA2 can be phosphorylated and activated by ERK2 (Lin et al. 1993), and were believed to be responsible for the phosphorylation of cPLA2. However, phosphorylation of cPLA2 occurred in the absence of ERK activation in human platelets stimulated with the thrombin receptor agonist peptide SFLLRN (Kramer et al. 1995), and cPLA2 phosphorylation induced by thrombin or collagen was unaffected by PKC inhibitors that prevent ERK activation (Börsch-Haubold et al. 1995). In addition, a specific inhibitor of ERKs did not block thrombin-induced cPLA2 phosphorylation (Börsch-Haubold et al. 1996).
Inputs: PLA2G4A [cytosol] + 2 ATP [cytosol]
Outputs: p-S505,S727-PLA2G4A [endoplasmic reticulum membrane] + 2 ADP [cytosol]
Enzyme or catalyst: p-T180,Y182-MAPK14 [cytosol], protein serine/threonine kinase activity (EC 2.7.11.-)
Where:
  p-S505,S727-PLA2G4A: with O-phospho-L-serine at 505, O-phospho-L-serine at 727
PMID: 8761473, 7592775, 8381049, 9468497, 8910365, 7782348
Follows, from another pathway: Fgr may phosphorylate p38 MAPK (in Platelet sensitization by LDL)
Leads on, in another pathway, to: Phospho-cPLA2 translocates to membranes when intracellular calcium levels increase (in phospho-PLA2 pathway)

Reaction 7: Src activation following P2Y purinoceptor activation
Activation of Src lies selectively downstream of P2Y1, but not P2Y12. The precise mechanism is not known, but Src regulation of the PI3K component of the intracellular calcium response downstream of P2Y12 represents a point of reciprocal cross-talk between P2Y1 and P2Y12 receptors.
Inputs: SRC-1
Outputs: p-Y419-SRC(2-536) {O4'-phospho-L-tyrosine at 419}
Compartment: cytosol
PMID: 15187029

Genes (25): GNA11, GNA14, GNA15, GNAQ, GNB1, GNB2, GNB3, GNB4, GNB5, GNG10, GNG11, GNG12, GNG13, GNG2, GNG3, GNG4, GNG5, GNG7, GNG8, GNGT1, GNGT2, MAPK14, P2RY1, PLA2G4A, SRC